Pathway figure: Schematic illustrating metabolic pathways prominent in malignant cells
Paper: Targeting Cancer Metabolism. Beverly A. Teicher, et al. Clin Cancer Res. ;18(20):5537-5545. PMC3475613, F2
Possible Homo sapiens genes, matched automatically to the figure's text: MYC, G6PD, IDH1, LDHA, MPC1, MPC2, FH, IDH2, HK2, MAX
Possible Mus musculus genes, matched automatically to the figure's text: Myc, Hk, Tal, Idh1, Ldha, Mpc1, Mpc2, fh, Idh2, Hk2, Max

Caption: Schematic illustrating metabolic pathways prominent in malignant cells. Blue boxes indicate enzymes and transporters that may be useful therapeutic targets in cancer. Green boxes represent transcription factors that alter metabolic pathways. Glycolysis is the ten-step metabolic pathway that converts glucose into pyruvate. The free energy released in this process is used to form the high-energy compounds ATP and NADH. The pentose phosphate pathway is a process that generates NADPH and 5-carbon sugars as alternative to glycolysis. Nucleotide synthesis provides molecules that make up the individual structural units of the nucleic acids RNA and DNA. In addition, nucleotides participate in cell signaling (cGMP and cAMP), are cofactors of enzymatic reactions, and nucleoside triphosphates are sources of chemical energy. Fatty acid synthesis is the synthesis of fatty acids from acetyl-CoA and malonyl-CoA precursors via fatty acid synthases. Anaplerotic reactions are those that replenish and maintain intermediates of a metabolic pathway. The abbreviations are: CAIX, Carbonic anhydrase IX; NHE1, Na+/H+ exchanger; Glut1, glucose transporter 1; Glut3, Glucose transporter 3; mGluR1, metabotropic glutamate receptor 1; PI3K/AKT, phophotidylinositol-3-kinase/Protein kinase B; G6PD, glucose-6-phosphate dehydrogenase; AMPK, AMP-activated protein kinase; PFK, phosphofructokinase; LKB1, serine/threonine kinase 11 (STK11), liver kinase B1; TKL/TAL, transketolase-transaldolase; RTK, receptor tyrosine kinase; PKM2, pyruvate kinase M2; MCT4, monocarboxylate transporter 4; IDH1 isocitrate dehydrogenase 1; IDH2, isocitrate dehydrogenase 2; IDH3, isocitrate dehydrogenase 3; LDH-A, lactate dehydrogenase A; MPC1/2, mitochondrial pyruvate carrier 1/2; ME, malic enzyme, malate dehydrogenase; FH, fumarate hydratase; SDH, succinate dehydrogenase; KGDH, 2-keto-glutarate dehydrogenase; TETs, DNA hydroxylases; KDMs, lysine histone demethylases; HK, hexokinase; HIF1, hypoxia-inducible factor 1; α-KG, α-ketoglutarate; TCA cycle, tricarboxylic acid cycle.
